Target: RNF43
Organism: Homo sapiens
Identifier: Q68DV7
Protein name: E3 ubiquitin-protein ligase RNF43

Regulation collected from pathway and interaction resources:
1. RSPO1 (R-spondin-1) inhibits RNF43 [BioGRID, CellCall, Cellinker, HINT, KEGG; PMID 23756651, 29405118]
2. RSPO2 (R-spondin-2) acts on RNF43 [CellCall, Cellinker, connectomeDB2020; PMID 29405118, 29769720]
3. RSPO3 (R-spondin-3) acts on RNF43 [CellCall, Cellinker; PMID 29405118, 29769720]
4. BIRC6+RPS27A complex activates RNF43 [SIGNOR; PMID 34199813]
5. BIRC6+UBA52 complex activates RNF43 [SIGNOR; PMID 34199813]
6. BIRC6+UBB complex activates RNF43 [SIGNOR; PMID 34199813]
7. BIRC6+UBC complex activates RNF43 [SIGNOR; PMID 34199813]
8. RPS27A+UBE2A complex activates RNF43 [SIGNOR; PMID 34199813]
9. RPS27A+UBE2B complex activates RNF43 [SIGNOR; PMID 34199813]
10. RPS27A+UBE2C complex activates RNF43 [SIGNOR; PMID 34199813]
11. RPS27A+UBE2D1 complex activates RNF43 [SIGNOR; PMID 34199813]
12. RPS27A+UBE2D2 complex activates RNF43 [SIGNOR; PMID 34199813]
13. RPS27A+UBE2D3 complex activates RNF43 [SIGNOR; PMID 34199813]
14. RPS27A+UBE2D4 complex activates RNF43 [SIGNOR; PMID 34199813]
15. RPS27A+UBE2E1 complex activates RNF43 [SIGNOR; PMID 34199813]
16. RPS27A+UBE2E2 complex activates RNF43 [SIGNOR; PMID 34199813]
17. RPS27A+UBE2E3 complex activates RNF43 [SIGNOR; PMID 34199813]
18. RPS27A+UBE2G1 complex activates RNF43 [SIGNOR; PMID 34199813]
19. RPS27A+UBE2G2 complex activates RNF43 [SIGNOR; PMID 34199813]
20. RPS27A+UBE2H complex activates RNF43 [SIGNOR; PMID 34199813]
21. RPS27A+UBE2I complex activates RNF43 [SIGNOR; PMID 34199813]
22. RPS27A+UBE2J1 complex activates RNF43 [SIGNOR; PMID 34199813]
23. RPS27A+UBE2J2 complex activates RNF43 [SIGNOR; PMID 34199813]
24. RPS27A+UBE2K complex activates RNF43 [SIGNOR; PMID 34199813]
25. RPS27A+UBE2L3 complex activates RNF43 [SIGNOR; PMID 34199813]
26. RPS27A+UBE2L5 complex activates RNF43 [SIGNOR; PMID 34199813]
27. RPS27A+UBE2L6 complex activates RNF43 [SIGNOR; PMID 34199813]
28. RPS27A+UBE2M complex activates RNF43 [SIGNOR; PMID 34199813]
29. RPS27A+UBE2N complex activates RNF43 [SIGNOR; PMID 34199813]
30. RPS27A+UBE2NL complex activates RNF43 [SIGNOR; PMID 34199813]
31. RPS27A+UBE2Q1 complex activates RNF43 [SIGNOR; PMID 34199813]
32. RPS27A+UBE2Q2 complex activates RNF43 [SIGNOR; PMID 34199813]
33. RPS27A+UBE2R2 complex activates RNF43 [SIGNOR; PMID 34199813]
34. RPS27A+UBE2S complex activates RNF43 [SIGNOR; PMID 34199813]
35. RPS27A+UBE2T complex activates RNF43 [SIGNOR; PMID 34199813]
36. RPS27A+UBE2U complex activates RNF43 [SIGNOR; PMID 34199813]
37. RPS27A+UBE2V1 complex activates RNF43 [SIGNOR; PMID 34199813]
38. RPS27A+UBE2V2 complex activates RNF43 [SIGNOR; PMID 34199813]
39. RPS27A+UBE2W complex activates RNF43 [SIGNOR; PMID 34199813]
40. RPS27A+UBE2Z complex activates RNF43 [SIGNOR; PMID 34199813]
41. RSPO4 (R-spondin-4) acts on RNF43 [CellCall, Cellinker; PMID 29405118]
42. UBA52+UBE2A complex activates RNF43 [SIGNOR; PMID 34199813]
43. UBA52+UBE2B complex activates RNF43 [SIGNOR; PMID 34199813]
44. UBA52+UBE2C complex activates RNF43 [SIGNOR; PMID 34199813]
45. UBA52+UBE2D1 complex activates RNF43 [SIGNOR; PMID 34199813]
46. UBA52+UBE2D2 complex activates RNF43 [SIGNOR; PMID 34199813]
47. UBA52+UBE2D3 complex activates RNF43 [SIGNOR; PMID 34199813]
48. UBA52+UBE2D4 complex activates RNF43 [SIGNOR; PMID 34199813]
49. UBA52+UBE2E1 complex activates RNF43 [SIGNOR; PMID 34199813]
50. UBA52+UBE2E2 complex activates RNF43 [SIGNOR; PMID 34199813]
51. UBA52+UBE2E3 complex activates RNF43 [SIGNOR; PMID 34199813]
52. UBA52+UBE2G1 complex activates RNF43 [SIGNOR; PMID 34199813]
53. UBA52+UBE2G2 complex activates RNF43 [SIGNOR; PMID 34199813]
54. UBA52+UBE2H complex activates RNF43 [SIGNOR; PMID 34199813]
55. UBA52+UBE2I complex activates RNF43 [SIGNOR; PMID 34199813]
56. UBA52+UBE2J1 complex activates RNF43 [SIGNOR; PMID 34199813]
57. UBA52+UBE2J2 complex activates RNF43 [SIGNOR; PMID 34199813]
58. UBA52+UBE2K complex activates RNF43 [SIGNOR; PMID 34199813]
59. UBA52+UBE2L3 complex activates RNF43 [SIGNOR; PMID 34199813]
60. UBA52+UBE2L5 complex activates RNF43 [SIGNOR; PMID 34199813]
61. UBA52+UBE2L6 complex activates RNF43 [SIGNOR; PMID 34199813]
62. UBA52+UBE2M complex activates RNF43 [SIGNOR; PMID 34199813]
63. UBA52+UBE2N complex activates RNF43 [SIGNOR; PMID 34199813]
64. UBA52+UBE2NL complex activates RNF43 [SIGNOR; PMID 34199813]
65. UBA52+UBE2Q1 complex activates RNF43 [SIGNOR; PMID 34199813]
66. UBA52+UBE2Q2 complex activates RNF43 [SIGNOR; PMID 34199813]
67. UBA52+UBE2R2 complex activates RNF43 [SIGNOR; PMID 34199813]
68. UBA52+UBE2S complex activates RNF43 [SIGNOR; PMID 34199813]
69. UBA52+UBE2T complex activates RNF43 [SIGNOR; PMID 34199813]
70. UBA52+UBE2U complex activates RNF43 [SIGNOR; PMID 34199813]
71. UBA52+UBE2V1 complex activates RNF43 [SIGNOR; PMID 34199813]
72. UBA52+UBE2V2 complex activates RNF43 [SIGNOR; PMID 34199813]
73. UBA52+UBE2W complex activates RNF43 [SIGNOR; PMID 34199813]
74. UBA52+UBE2Z complex activates RNF43 [SIGNOR; PMID 34199813]
75. UBB+UBE2A complex activates RNF43 [SIGNOR; PMID 34199813]
76. UBB+UBE2B complex activates RNF43 [SIGNOR; PMID 34199813]
77. UBB+UBE2C complex activates RNF43 [SIGNOR; PMID 34199813]
78. UBB+UBE2D1 complex activates RNF43 [SIGNOR; PMID 34199813]
79. UBB+UBE2D2 complex activates RNF43 [SIGNOR; PMID 34199813]
80. UBB+UBE2D3 complex activates RNF43 [SIGNOR; PMID 34199813]
81. UBB+UBE2D4 complex activates RNF43 [SIGNOR; PMID 34199813]
82. UBB+UBE2E1 complex activates RNF43 [SIGNOR; PMID 34199813]
83. UBB+UBE2E2 complex activates RNF43 [SIGNOR; PMID 34199813]
84. UBB+UBE2E3 complex activates RNF43 [SIGNOR; PMID 34199813]
85. UBB+UBE2G1 complex activates RNF43 [SIGNOR; PMID 34199813]
86. UBB+UBE2G2 complex activates RNF43 [SIGNOR; PMID 34199813]
87. UBB+UBE2H complex activates RNF43 [SIGNOR; PMID 34199813]
88. UBB+UBE2I complex activates RNF43 [SIGNOR; PMID 34199813]
89. UBB+UBE2J1 complex activates RNF43 [SIGNOR; PMID 34199813]
90. UBB+UBE2J2 complex activates RNF43 [SIGNOR; PMID 34199813]
91. UBB+UBE2K complex activates RNF43 [SIGNOR; PMID 34199813]
92. UBB+UBE2L3 complex activates RNF43 [SIGNOR; PMID 34199813]
93. UBB+UBE2L5 complex activates RNF43 [SIGNOR; PMID 34199813]
94. UBB+UBE2L6 complex activates RNF43 [SIGNOR; PMID 34199813]
95. UBB+UBE2M complex activates RNF43 [SIGNOR; PMID 34199813]
96. UBB+UBE2N complex activates RNF43 [SIGNOR; PMID 34199813]
97. UBB+UBE2NL complex activates RNF43 [SIGNOR; PMID 34199813]
98. UBB+UBE2Q1 complex activates RNF43 [SIGNOR; PMID 34199813]
99. UBB+UBE2Q2 complex activates RNF43 [SIGNOR; PMID 34199813]
100. UBB+UBE2R2 complex activates RNF43 [SIGNOR; PMID 34199813]
101. UBB+UBE2S complex activates RNF43 [SIGNOR; PMID 34199813]
102. UBB+UBE2T complex activates RNF43 [SIGNOR; PMID 34199813]
103. UBB+UBE2U complex activates RNF43 [SIGNOR; PMID 34199813]
104. UBB+UBE2V1 complex activates RNF43 [SIGNOR; PMID 34199813]
105. UBB+UBE2V2 complex activates RNF43 [SIGNOR; PMID 34199813]
106. UBB+UBE2W complex activates RNF43 [SIGNOR; PMID 34199813]
107. UBB+UBE2Z complex activates RNF43 [SIGNOR; PMID 34199813]
108. UBC+UBE2A complex activates RNF43 [SIGNOR; PMID 34199813]
109. UBC+UBE2B complex activates RNF43 [SIGNOR; PMID 34199813]
110. UBC+UBE2C complex activates RNF43 [SIGNOR; PMID 34199813]
111. UBC+UBE2D1 complex activates RNF43 [SIGNOR; PMID 34199813]
112. UBC+UBE2D2 complex activates RNF43 [SIGNOR; PMID 34199813]
113. UBC+UBE2D3 complex activates RNF43 [SIGNOR; PMID 34199813]
114. UBC+UBE2D4 complex activates RNF43 [SIGNOR; PMID 34199813]
115. UBC+UBE2E1 complex activates RNF43 [SIGNOR; PMID 34199813]
116. UBC+UBE2E2 complex activates RNF43 [SIGNOR; PMID 34199813]
117. UBC+UBE2E3 complex activates RNF43 [SIGNOR; PMID 34199813]
118. UBC+UBE2G1 complex activates RNF43 [SIGNOR; PMID 34199813]
119. UBC+UBE2G2 complex activates RNF43 [SIGNOR; PMID 34199813]
120. UBC+UBE2H complex activates RNF43 [SIGNOR; PMID 34199813]
121. UBC+UBE2I complex activates RNF43 [SIGNOR; PMID 34199813]
122. UBC+UBE2J1 complex activates RNF43 [SIGNOR; PMID 34199813]
123. UBC+UBE2J2 complex activates RNF43 [SIGNOR; PMID 34199813]
124. UBC+UBE2K complex activates RNF43 [SIGNOR; PMID 34199813]
125. UBC+UBE2L3 complex activates RNF43 [SIGNOR; PMID 34199813]
126. UBC+UBE2L5 complex activates RNF43 [SIGNOR; PMID 34199813]
127. UBC+UBE2L6 complex activates RNF43 [SIGNOR; PMID 34199813]
128. UBC+UBE2M complex activates RNF43 [SIGNOR; PMID 34199813]
129. UBC+UBE2N complex activates RNF43 [SIGNOR; PMID 34199813]
130. UBC+UBE2NL complex activates RNF43 [SIGNOR; PMID 34199813]
131. UBC+UBE2Q1 complex activates RNF43 [SIGNOR; PMID 34199813]
132. UBC+UBE2Q2 complex activates RNF43 [SIGNOR; PMID 34199813]
133. UBC+UBE2R2 complex activates RNF43 [SIGNOR; PMID 34199813]
134. UBC+UBE2S complex activates RNF43 [SIGNOR; PMID 34199813]
135. UBC+UBE2T complex activates RNF43 [SIGNOR; PMID 34199813]
136. UBC+UBE2U complex activates RNF43 [SIGNOR; PMID 34199813]
137. UBC+UBE2V1 complex activates RNF43 [SIGNOR; PMID 34199813]
138. UBC+UBE2V2 complex activates RNF43 [SIGNOR; PMID 34199813]
139. UBC+UBE2W complex activates RNF43 [SIGNOR; PMID 34199813]
140. UBC+UBE2Z complex activates RNF43 [SIGNOR; PMID 34199813]
141. Signalling regulators without a cited paper, each activates RNF43: TP73 [Wang]
142. FOXP3 (Forkhead box protein P3) regulates transcription of RNF43 [HTRIdb; PMID 20554955]
143. Binding partners, no direction known: UBE2D2 [HINT, Lit-BM-17; PMID 18313049, 19690564]; UBE2D3 [HINT, Lit-BM-17; PMID 18313049, 19690564]

Intercellular roles and location: cell surface, intracellular, plasma membrane, plasma membrane transmembrane, receptor, receptor regulator, transmembrane, transmembrane predicted